Peptidoglycan biosynthesis (pathway)

ModelSEED model template for microbial. Each reaction is followed by the functional roles that bring it into a model.

ATP + 2 D-Alanine => ADP + Phosphate + H+ + Ala-Ala (rxn00851; conditional)
ATP + 2 D-Alanine <=> ADP + Phosphate + H+ + Ala-Ala (rxn00851; gapfilling)
ATP + Ala-Ala + UDP-N-acetylmuramoyl-L-alanyl-D-glutamyl-L-lysine <=> ADP + Phosphate + H+ + UDP-N-acetylmuramoyl-L-alanyl-D-glutamyl-L-lysyl-D-alanyl-D-alanine (rxn03140; conditional)
ATP + L-Lysine + UDP-N-acetylmuramoyl-L-alanyl-D-glutamate <=> ADP + Phosphate + H+ + UDP-N-acetylmuramoyl-L-alanyl-D-glutamyl-L-lysine (rxn02009; conditional)
ATP + L-Lysine + UDP-N-acetylmuramoyl-L-alanyl-D-glutamate <=> ADP + Phosphate + H+ + UDP-N-acetylmuramoyl-L-alanyl-gamma-D-glutamyl-L-lysine (rxn02010; gapfilling)
ATP + Ala-Ala + UDP-N-acetylmuramoyl-L-alanyl-gamma-D-glutamyl-L-lysine <=> ADP + Phosphate + H+ + UDPMurAc(oyl-L-Ala-D-gamma-Glu-L-Lys-D-Ala-D-Ala) (rxn03141; gapfilling)
Undecaprenylphosphate + UDPMurAc(oyl-L-Ala-D-gamma-Glu-L-Lys-D-Ala-D-Ala) <=> UMP + MurAc(oyl-L-Ala-D-gamma-Glu-L-Lys-D-Ala-D-Ala)-diphospho- undecaprenol (rxn03903; conditional)
  requires: Phospho-N-acetylmuramoyl-pentapeptide-transferase (EC 2.7.8.13)
UDP-N-acetylglucosamine + MurAc(oyl-L-Ala-D-gamma-Glu-L-Lys-D-Ala-D-Ala)-diphospho- undecaprenol <=> UDP + H+ + Undecaprenyl-diphospho-N-acetylmuramoyl-(N-acetylglucosamine)-L-alanyl-gamma-D-glutamyl-L-lysyl-D-alanyl-D-alanine (rxn03933; conditional)
  requires: UDP-N-acetylglucosamine--N-acetylmuramyl-(pentapeptide) pyrophosphoryl-undecaprenol N-acetylglucosamine transferase (EC 2.4.1.227)
ATP + NH3 + Undecaprenyl-diphospho-N-acetylmuramoyl-(N-acetylglucosamine)-L-alanyl-gamma-D-glutamyl-L-lysyl-D-alanyl-D-alanine => ADP + Phosphate + H+ + Undecaprenyl-diphospho-N-acetylmuramoyl-(N-acetylglucosamine)-L-alanyl-D-isoglutaminyl-L-lysyl-D-alanyl-D-alanine (rxn03407; conditional)
  requires: Glutamine synthetase type I (EC 6.3.1.2)
ATP + Undecaprenol <=> ADP + H+ + Undecaprenylphosphate (rxn03900; conditional)
Undecaprenylphosphate + UDP-N-acetylmuramoyl-L-alanyl-D-glutamyl-6-carboxy-L-lysyl-D-alanyl- D-alanine <=> UMP + Undecaprenyl-diphospho-N-acetylmuramoyl-L-alanyl-D-glutamyl-meso-2-6-diaminopimeloyl-D-alanyl-D-alanine (rxn03904; conditional)
  requires: Phospho-N-acetylmuramoyl-pentapeptide-transferase (EC 2.7.8.13)
UDP-N-acetylglucosamine + Undecaprenyl-diphospho-N-acetylmuramoyl-L-alanyl-D-glutamyl-meso-2-6-diaminopimeloyl-D-alanyl-D-alanine <=> UDP + H+ + Undecaprenyl-diphospho-N-acetylmuramoyl--N-acetylglucosamine-L-ala-D-glu-meso-2-6-diaminopimeloyl-D-ala-D-ala (rxn03408; conditional)
  requires: UDP-N-acetylglucosamine--N-acetylmuramyl-(pentapeptide) pyrophosphoryl-undecaprenol N-acetylglucosamine transferase (EC 2.4.1.227)
H2O + Bactoprenyl diphosphate => Phosphate + H+ + Undecaprenylphosphate (rxn03901; conditional)
  requires: Undecaprenyl-diphosphatase (EC 3.6.1.27)
UDP-N-acetylmuramoyl-L-Ala-D-gamma-Glu-6-carboxy-L-Lys-(D-Ala)2 + di-trans,poly-cis-Undecaprenyl phosphate <=> UMP + Undecaprenyl-diphospho-N-acetylmuramoyl-L-alanyl-D-glutamyl-meso-2-6-diaminopimeloyl-D-alanyl-D-alanine (rxn20546; gapfilling)